HUWE1
Organism: Homo sapiens

Complexes listed under this subunit:
- HUWE1, DDIT4 [PDB; PDB:7mop]
- HUWE1 x2 [PDB; PDB:8rd7, PDB:6pfl, PDB:8rd1, PDB:5lp8, PDB:8r7o, PDB:3g1n, PDB:8rd0]